Pathway figure: Immunoregulatory functions of TEC in the TME
Paper: Tumor Endothelial Cells (TECs) as Potential Immune Directors of the Tumor Microenvironment – New Findings and Future Perspectives. Laurenz Nagl, et al. Front Cell Dev Biol. 2020;8:766. PMC7466447, F1
Candidate Homo sapiens genes, from OCR of the figure and alias matching: CD4, CGAS, IFNG, EGFL7, FGF2, TEC, CXCL10

Caption: Immunoregulatory functions of TEC in the TME. The gray boxes indicate TME-derived factors that inhibit/promote expression of mediators by TEC. (A) T cell extravasation into the TME starts with a multi-staged adhesion process and includes binding of integrins LFA1 and VLA4 on T cells to the respective ligands ICAM1 and VCAM1 on TEC (; ). TEC can actively downregulate gene expression of adhesion molecules (e.g., ICAM1 and VCAM1) or chemostaxis themselves in order to control immune cell infiltration (; ). TME deriving cytokines (e.g., VEGF, ET1, EGFL7, and FGF2) inhibit TEC to upregulate expression of adhesion molecules and chemoattractants (e.g., CCL2, IL6, CXCL10, and CXCL7) (; ; ). Also, NO has been shown to inhibit adhesion molecule and cytokine (IL6, IL8; not shown) expression (). The intracellular cGAS-cGAMP-STING pathway is known to enhance adhesion molecule and promote T cell infiltration (). The glycosylation of surface molecules (referred to as glycocalyx) modulates the adhesive properties of TEC and can either enhance or reduce immune cell migration (). (B) T cell activation starts at the TEC/TME interface. Binding of inhibitory immune checkpoints (e.g., PD-1) on CD8+ cells with their ligands (e.g., PD-L1 and PD-L2) on TEC inhibits T cell activation and these ligands can be upregulated by TEC on proinflammatory TME derived factors (IFNγ and TNFα) (). STING (see above) acts T cell activating via IFNβ secretion (). The immunosuppressive cytosolic protein IDO1 promotes the metabolism of Tryp to Kyn. Kyn downstream metabolites promote Treg activation, whilst Tryp depletion promotes T cell apoptosis and inhibits T cell proliferation. TME derived type I IFN (alpha/beta) upregulate IDO1 expression by TEC (; ). (C) T cell apoptosis can be triggered by IDO1 depended depletion of Tryp (). Moreover, the molecule FasL expressed by TEC promotes CD8+ T cell apoptosis whilst sparing Treg (due to expression of FoxP3) and is FasL expression is upregulated in response to TME derived VEGF-A, IL-10 and PGE2 (). TEC, tumor endothelial cells; TME, tumor microenvironment; LFA1, lymphocyte function-associated antigen 1; VLA4, very late antigen-4; ICAM1, Intercellular Adhesion Molecule 1; VCAM1, Vascular cell adhesion protein 1; VEGF, Vascular Endothelial Growth Factor; ET-1, Endothelin-1; EGF-like domain-containing protein 7; FGF2, Fibroblast Growth Factor 2; NO, nitric oxide; PD-1, programd death receptor 1; PD-L1/2, programed death receptor ligand 1/2; Tryp, tryptophan; Kyn, kynurenine; IFN, interferon; IDO1, indoleamine 2,3-dioxygenase 1; MHC, major histocompatibility complex; FasL, Fas ligand. (D) TEC can present processed antigens to T cells via MHC I and MHC II molecules, yet they are lacking the co-stimulatory markers CD80 and CD86 required for naïve T cell activation, distinguishing them from professional APC (). Contrarily, CD4+ T cells are not dependent on co-stimulation at may directly be activated by TEC (). TEC can actively downregulate HLA genes as immune evading strategy (), yet external TME-derived factors have not been specified yet.
